Reaction: D-glucuronate = H2O
Not balanced or not checked.
Compounds:
- D-glucuronate (MNXM1105765; chebi:58720), C6H9O7, charge -1, SMILES O=C([O-])[C@H]1OC(O)[C@H](O)[C@@H](O)[C@@H]1O
- H2O (WATER; mnx:WATER), H2O, charge 0, SMILES [H]O[H]

The same reaction in each source database:
- ModelSEED: H2O = Glucuronate

Names: beta-glucuronidase
EC numbers: 3.2.1.31 (beta-glucuronidase)
Source identifiers: ModelSEED rxn07614
MetaNetX MNXR135641
